Reaction: GDP-alpha-D-mannose:alpha-D-mannosyl-(1->3)-N-acetyl-alpha-D-glucosaminyl-diphospho-ditrans,octacis-undecaprenol 3-alpha-mannosyltransferase (configuration-retaining)
KEGG reaction R11938

Equation
2 GDP-mannose + alpha-D-Mannosyl-(1->3)-N-acetyl-alpha-D-glucosaminyl-diphospho-ditrans,octacis-undecaprenol <=> 2 GDP + alpha-D-Mannosyl-(1->3)-alpha-D-mannosyl-(1->3)-alpha-D-mannosyl-(1->3)-N-acetyl-alpha-D-glucosaminyl-diphospho-ditrans,octacis-undecaprenol

Compounds
* GDP (C00035, C10H15N5O11P2)
* GDP-mannose (C00096, C16H25N5O16P2)
* alpha-D-Mannosyl-(1->3)-N-acetyl-alpha-D-glucosaminyl-diphospho-ditrans,octacis-undecaprenol (C21780, C69H115NO17P2)
* alpha-D-Mannosyl-(1->3)-alpha-D-mannosyl-(1->3)-alpha-D-mannosyl-(1->3)-N-acetyl-alpha-D-glucosaminyl-diphospho-ditrans,octacis-undecaprenol (C21781, C81H135NO27P2)

Substrate-product pairs
* GDP / GDP-mannose (RC00005)

Enzymes
* mannosyl-N-acetyl-alpha-D-glucosaminyl-diphospho-ditrans,octacis-undecaprenol 3-alpha-mannosyltransferase (EC 2.4.1.349)

Cross-references
* RHEA: 53323
